Drug-induced protein degradation
Degradation of NF-κB, p53 and other regulatory redox-sensitive proteins by thiol-conjugating and -nitrosylating drugs in human tumor cells. Ameya Paranjpe, et al. Carcinogenesis. 2013 May;34(5):990-1000. PMC3643424, Fig. 6

Drug-induced protein degradation. A schematic summary of our findings is shown. DSF and NCX4016 undergo metabolism in cultured cells and human tissues to generate metabolites that can trigger cysteine-conjugating adducts (in case of DSF) or nitrosylate the cysteines and tyrosines as in case of NCX4016. The drugs we used can also perturb the thiol pool and induce protein glutathionylation. Our studies showed that the drug-induced modifications in redox-sensitive proteins trigger their degradation through the proteasomal pathway. Besides human p53, NF-κB, ALDH and UBE1 reported in this study, the electrophilic drugs have been shown to interact specifically with O6-methylguanine DNA-methyltransferase () and glutathione S-transferase P1 (), which are highly expressed in human cancers. The loss of proteins may occur after polyubiquitination or without ubiquitin tagging as has been shown for the oxidized proteins (,. To what extent the proteins modified at cysteines by the drugs are accessible to reducing enzymes such as the glutaredoxin is not understood.
